Desmosterol
Macaca mulatta, Comparative Toxicogenomics Database, MeSH D003897

Desmosterol results in increased expression of protein:
- NR1H3 (PMID 22156476)

Interactions in context:
- Desmosterol binds to and results in increased activity of NR1H3 protein (PMID 22156476)
- [Desmosterol binds to and results in increased activity of NR1H3 protein] which results in increased export of Cholesterol (PMID 22156476)
